# Mob1a (MOB kinase activator 1A)

Organism: Mus musculus
Source: PhosphoSitePlus regulatory sites

Modified sites with a known effect (2):
- T35 phosphorylation: LLKHAEAtLGSGNLR | domain Mob1_phocein | process: carcinogenesis, inhibited; cell growth, inhibited | PMID 34678143
- S146 phosphorylation: PFPKNFMsVAKTILK | domain Mob1_phocein | function: protein degradation; ubiquitination | process: cell growth, induced | note: induces neurite outgrowth and regulates functional recovery after SCI | PMID 30069702

Protein type: Protein kinase, regulatory subunit
UniProt: Q921Y0
